A biochemical reaction

## Equation
4-N-(N-Acetyl-D-glucosaminyl)-protein + H2O <=> N-Acetyl-beta-D-glucosaminylamine + Peptide L-aspartate

## Compounds
  H2O (C00001, H2O)
  N-Acetyl-beta-D-glucosaminylamine (C01239, C8H16N2O5)
  Peptide L-aspartate (C02871, C5H6N2O4R2)
  4-N-(N-Acetyl-D-glucosaminyl)-protein (C04375, C13H20N4O8R2)

## Substrate-product pairs
  Peptide L-aspartate / 4-N-(N-Acetyl-D-glucosaminyl)-protein (RC00090)
  N-Acetyl-beta-D-glucosaminylamine / 4-N-(N-Acetyl-D-glucosaminyl)-protein (RC00166)

This reaction is N-linked-glycopeptide-(N-acetyl-beta-D-glucosaminyl)-L-asparagine amidohydrolase.
KEGG reaction R08707

## Enzymes
  peptide-N4-(N-acetyl-beta-glucosaminyl)asparagine amidase (EC 3.5.1.52)
